# Cyanidin-3-O-(6''-O-malonyl-2''-O-glucuronyl)glucoside
KEGG compound C16373

[Properties]
Formula: C30H31O20
Exact mass: 711.1409
Mol weight: 711.55

[Reactions]
Cyanidin 3-O-(6-O-malonyl-beta-D-glucoside) + UDP-glucuronate <=> Cyanidin-3-O-(6''-O-malonyl-2''-O-glucuronyl)glucoside + UDP (R07932, EC 2.4.1.254)

[Pathways]
Anthocyanin biosynthesis (map00942)

[Classification]
Lipids > PK  Polyketides > PK12 Flavonoids > PK1201 Anthocyanidins
Phytochemical compounds > Flavonoids > Flavonoids > Anthocyanidins and anthocyanins
Glycosides > O-glycosides > Anthocyanin glycosides > Glycosylated cyanidin

[Cross-references]
PubChem: 47205681
ChEBI: 80479
LIPIDMAPS: LMPK12010150
KNApSAcK: C00006811
NIKKAJI: J448.206I
